MEK1/2
Type: protein family
Organism: Homo sapiens
Identifier: SIGNOR-PF25
Members: MAP2K2, MAP2K1

Targets:
MEK1/2 (protein family) down-regulates MEK1/2 (protein family) (indirect). PMID 18481201
MEK1/2 (protein family) up-regulates PPARG by binding. PMID 18596912
MEK1/2 (protein family) up-regulates the activity of ERK1/2 (protein family) by phosphorylation. PMID 11730323
MEK1/2 (protein family) up-regulates ERK1/2 (protein family) by phosphorylation. PMID 11971971
MEK1/2 (protein family) up-regulates the activity of GSK3B by phosphorylation at Tyr216. PMID 15020233
MEK1/2 (protein family) up-regulates Gbeta (protein family) by phosphorylation. PMID 12270934
MEK1/2 (protein family) up-regulates the activity of MAPK1 by phosphorylation at Thr185, Tyr187. PMID 11971971, PMID 12270934, PMID 11730323
MEK1/2 (protein family) up-regulates MAPK3 by phosphorylation at Thr202, Tyr204. PMID 12270934, PMID 9677429
MEK1/2 (protein family) up-regulates the activity of MAPK3 by phosphorylation. PMID 11730323
MEK1/2 (protein family) down-regulates the activity of CASP9 by phosphorylation. PMID 12792650
MEK1/2 (protein family) down-regulates IRS1 by phosphorylation at Ser307. PMID 11160134
MEK1/2 (protein family) down-regulates TAL1 by phosphorylation at Ser122. PMID 11904294
MEK1/2 (protein family) destabilizes TIAM1 by phosphorylation at Ser329. PMID 25124033
MEK1/2 (protein family) increases the expression of CEBPA by transcriptional regulation (indirect). PMID 12270934
MEK1/2 (protein family) increases the expression of CHEK1 by transcriptional regulation (indirect). PMID 28138032